Organism: Homo sapiens
Type: enzyme
EC: 2.7.11.1
General function: Involved in protein kinase activity
Specific function: Casein kinases are operationally defined by their preferential utilization of acidic proteins such as caseins as substrates. The alpha and alpha' chains contain the catalytic site. Participates in Wnt signaling. CK2 phosphorylates 'Ser-392' of p53/TP53 following UV irradiation
Domains: Pkinase (PF00069)

Associated metabolites
Adenosine triphosphate; ADP

Gene Ontology
Function: protein kinase activity; protein serine/threonine kinase activity; kinase activity; binding; catalytic activity; transferase activity; transferase activity, transferring phosphorus-containing groups; atp binding; adenyl ribonucleotide binding; nucleoside binding; purine nucleoside binding; adenyl nucleotide binding
Process: cellular metabolic process; phosphorus metabolic process; phosphate metabolic process; metabolic process; protein amino acid phosphorylation; phosphorylation

References
PMID 15489334, PMID 19608861, PMID 18691976, PMID 19369195, PMID 11780052, PMID 19054851, PMID 11239457, PMID 12393879, PMID 11092945, PMID 2752008, PMID 2174700, PMID 8420794, PMID 15684395, PMID 14646071, PMID 12860116

Protein: Casein kinase II subunit alpha (gene CSNK2A1, UniProt P68400, HMDBP01433, locus 20p13); also called CK II alpha